MNXR117373: tRNA-guanine transglycosylase

Reaction: preQ0 at position 15 of an archaeal tRNA (MNXM13182) + guanine (MNXM733114) = 7-cyano-7-carbaguanine (MNXM732649) + a guanine15 in archaeal tRNA (MNXM8696)
Mass and charge balanced.
EC numbers: 2.4.2.-; 2.4.2.48 (tRNA-guanine(15) transglycosylase)

The same reaction in each source database:
- MetaCyc RXN-12144: a guanine15 in archaeal tRNA + preQ0 => preQ0 at position 15 of an archaeal tRNA + guanine
- ModelSEED rxn22465 (tRNA-guanine transglycosylase; RXN-12144.c): 7-Cyano-7-deazaguanine + Guanine15-in-tRNA-with-GUN-anticodon = Guanine + tRNA-PreQ0
